# 2,3-bisphosphoglycerate-dependent phosphoglycerate mutase (gene GPMA, UniProt Q8L1Z7, HMDBP13101); also called BPG-dependent PGAM, PGAM, Phosphoglyceromutase, dPGM

Organism: Bartonella henselae str. Houston-1
EC: 5.4.2.11
Specific function: Catalyzes the interconversion of 2-phosphoglycerate and 3-phosphoglycerate.
Domains: PGAM (PF00300)

## Pathways
Biosynthesis of amino acids (map01230); Biosynthesis of secondary metabolites (map01110); Carbon metabolism (map01200); Glycine, serine and threonine metabolism (map00260); glycolysis; Glycolysis / Gluconeogenesis (map00010); Methane metabolism (map00680); Microbial metabolism in diverse environments (map01120)

## Gene Ontology
Biological process: gluconeogenesis; glycolysis
Molecular function: 2,3-bisphosphoglycerate-dependent phosphoglycerate mutase activity

## References
PMID 15210978, PMID 11983902